Reaction class: C1a-C1b:*-O1a:C1d-C1d
KEGG reaction class RC01693 (atom-type changes at the reaction centre, the different atoms and the matched atoms)

Substrate-product pairs
  Trichloroethanol / 1,1,1-Trichloroethane
  Bisphenol A / 2,2-Bis(4-hydroxyphenyl)-1-propanol
  20-Hydroxyecdysone / 20,26-Dihydroxyecdysone
  2-Methylpropane-1,2-diol / tert-Butyl alcohol
  Ecdysone / 26-Hydroxyecdysone

Reactions
  1,1,1-Trichloroethane + NADH + H+ + Oxygen <=> Trichloroethanol + NAD+ + H2O (R09148)
  Bisphenol A + NADH + H+ + Oxygen <=> 2,2-Bis(4-hydroxyphenyl)-1-propanol + NAD+ + H2O (R06884)
  20-Hydroxyecdysone <=> 20,26-Dihydroxyecdysone (R08143)
  tert-Butyl alcohol + NADPH + H+ + Oxygen <=> 2-Methylpropane-1,2-diol + NADP+ + H2O (R11447)
  Ecdysone <=> 26-Hydroxyecdysone (R08142)

Pathways
  Bisphenol degradation (rn00363)
  Chloroalkane and chloroalkene degradation (rn00625)
  Insect hormone biosynthesis (rn00981)
  Microbial metabolism in diverse environments (rn01120)

Orthologs
  26-hydroxylase [EC:1.14.-.-] (K14985)
